IGFL2 (Homo sapiens): relations recorded in Comparative Toxicogenomics Database
Gene-to-gene relations here were derived automatically, often by joining two papers through a shared chemical. They need not mean that one gene acts on the other.

IGFL2 has its expression controlled by TGFB1 [PMID 30165855].
IGFL2 is affected by 17beta-estradiol [PMID 30165855]; Arsenic [PMID 32525701]; CGP 52608 [PMID 28238834]; Delta(9)-tetrahydrocannabinol [PMID 29691375]; aldehyde [PMID 25014914]; benzo[a]pyrene [PMID 27901495, 32234424]; bisphenol A [PMID 31601247]; butanal [PMID 26079696]; cisplatin [PMID 27392435]; entinostat [PMID 27188386]; pentanal [PMID 26079696]; propanal [PMID 26079696]; sodium arsenite [PMID 29301061]; sodium dodecyl sulfate [PMID 31734321]; valproic acid [PMID 23179753, 27188386].
IGFL2 is in a complex with RORA.